A biochemical reaction

Equation:
CMP-N-acetylneuraminate + 2 Ferrocytochrome b5 + Oxygen + 2 H+ <=> CMP-N-glycoloylneuraminate + 2 Ferricytochrome b5 + H2O

Compounds:
- H2O (C00001, H2O)
- Oxygen (C00007, O2)
- H+ (C00080, H)
- CMP-N-acetylneuraminate (C00128, C20H31N4O16P)
- Ferricytochrome b5 (C00996)
- Ferrocytochrome b5 (C00999)
- CMP-N-glycoloylneuraminate (C03691, C20H31N4O17P)

Substrate-product pairs:
- CMP-N-acetylneuraminate / CMP-N-glycoloylneuraminate (RC00157)

Pathways:
- Biosynthesis of various nucleotide sugars (map00541)
- Metabolic pathways (map01100)
- Biosynthesis of nucleotide sugars (map01250)

Modules:
- CMP-Neu5Ac/Neu5Gc biosynthesis, animals, UDP-GlcNAc => CMP-Neu5Ac => CMP-Neu5Gc (M00955)

Name of this reaction: CMP-N-acetylneuraminate,ferrocytochrome-b5:oxygen oxidoreductase (N-acetyl-hydroxylating)
KEGG reaction R01115

Enzymes:
- CMP-N-acetylneuraminate monooxygenase (EC 1.14.18.2)

Orthologs:
- CMP-N-acetylneuraminate monooxygenase (CMAH, K08080)

Cross-references:
- RHEA: 16148
